cholesterol + reduced [NADPH--hemoprotein reductase] + O2 = (22S)-22-hydroxycholesterol + oxidized [NADPH--hemoprotein reductase] + H2O + H(+)
Rhea reaction RHEA:69839

Left side:
- cholesterol: CHEBI:16113; formula C27H46O, charge 0; SMILES CC(C)CCC[C@@H](C)[C@H]1CC[C@H]2[C@@H]3CC=C4C[C@@H](O)CC[C@]4(C)[C@H]3CC[C@]12C
- reduced [NADPH--hemoprotein reductase]: GENERIC:11964; reactive part FMNH2 (CHEBI:57618)
- O2 [dioxygen]: CHEBI:15379; formula O2, charge 0; SMILES O=O
Right side:
- (22S)-22-hydroxycholesterol: CHEBI:1301; formula C27H46O2, charge 0; SMILES CC(C)CC[C@H](O)[C@@H](C)[C@H]1CC[C@H]2[C@@H]3CC=C4C[C@@H](O)CC[C@]4(C)[C@H]3CC[C@]12C
- oxidized [NADPH--hemoprotein reductase]: GENERIC:11965; reactive part FMN (CHEBI:58210)
- H2O [water]: CHEBI:15377; formula H2O, charge 0; SMILES O
- H(+) [hydron]: CHEBI:15378; formula H, charge 1; SMILES [H+]
Reaction SMILES (left to right): [H][C@@]12C/C=C3/C[C@@H](O)CC[C@]3(C)[C@@]1([H])CC[C@@]1(C)[C@@]2([H])CC[C@]1([H])[C@H](C)CCCC(C)C.CC1=C(C)C=C2C(=C1)NC1=C(NC(=O)NC1=O)N2C[C@H](O)[C@H](O)[C@H](O)COP(=O)([O-])[O-].O=O>>[H][C@@]12C/C=C3/C[C@@H](O)CC[C@]3(C)[C@@]1([H])CC[C@@]1(C)[C@@]2([H])CC[C@]1([H])[C@H](C)[C@@H](O)CCC(C)C.CC1=C(C)C=C2C(=C1)/N=C1/C(=O)[N-]C(=O)N=C1N2C[C@H](O)[C@H](O)[C@H](O)COP(=O)([O-])[O-].[H]O[H].[H+]
Status: approved, chemically balanced.
Gene Ontology function: GO:0160191 steroid 22S-hydroxylase activity
Cross-references: MetaCyc RXN-22820
Specific form of: a C27-steroid + reduced [NADPH--hemoprotein reductase] + O2 = a (22S)-22-hydroxy C27-steroid + oxidized [NADPH--hemoprotein reductase] + H2O + H(+) (RHEA:70059)

Enzymes curated in Swiss-Prot (3 proteins, 3 organisms):
- Arabidopsis thaliana (Mouse-ear cress): CYP90B1, Steroid (22S)-hydroxylase (O64989; physiological direction left-to-right; experimental; PMID:16460510)
- Paris polyphylla (Love apple) (Daiswa polyphylla): CYP90B52, Cholesterol 22-monohydroxylase CYP90B52 (A0A517FNB9; physiological direction left-to-right; experimental; PMID:31324795)
- Trigonella foenum-graecum (Fenugreek): CYP90B51, Cholesterol 22-monohydroxylase CYP90B51 (A0A517FNC6; physiological direction left-to-right; experimental; PMID:31324795)

Literature: PMID:31324795, PMID:16460510
